PRKCQ (Homo sapiens): relations recorded in NCI Pathway Interaction Database
These relations were computed from reaction records, so a cited paper may support only one of the underlying steps.

PRKCQ catalyses a step that follows the step catalysed by AGT [PMID 1883394, 8125934, 9846481, 10677043, 11287959, 11355880 and 11 more]; PTP4A3 [PMID 1883394, 8125934, 9846481, 10677043, 11287959, 11355880 and 11 more].